Enzyme: monocyclic monoterpene ketone monooxygenase
EC 1.14.13.105
Class: Oxidoreductases > Acting on paired donors, with incorporation or reduction of molecular oxygen > With NADH or NADPH as one donor, and incorporation of one atom of oxygen into the other donor
Systematic name: (-)-menthone,NADPH:oxygen oxidoreductase
Also called: 1-hydroxy-2-oxolimonene 1,2-monooxygenase; dihydrocarvone 1,2-monooxygenase; MMKMO

Reaction
  (1) (-)-menthone + NADPH + H+ + O2 = (4R,7S)-7-isopropyl-4-methyloxepan-2-one + NADP+ + H2O
  (2) dihydrocarvone + NADPH + H+ + O2 = 4-isopropenyl-7-methyloxepan-2-one + NADP+ + H2O
  (3) (iso)-dihydrocarvone + NADPH + H+ + O2 = 6-isopropenyl-3-methyloxepan-2-one + NADP+ + H2O
  (4a) 1-hydroxymenth-8-en-2-one + NADPH + H+ + O2 = 7-hydroxy-4-isopropenyl-7-methyloxepan-2-one + NADP+ + H2O
  (4b) 7-hydroxy-4-isopropenyl-7-methyloxepan-2-one = 3-isopropenyl-6-oxoheptanoate (spontaneous)

Reactions in KEGG
  (1R,4S)-Iso-dihydrocarvone + NADPH + Oxygen + H+ <=> (4S,7R)-4-Isopropenyl-7-methyl-2-oxo-oxepanone + NADP+ + H2O (R06387)
  (-)-Menthone + NADPH + H+ + Oxygen <=> (4R,7S)-7-Isopropyl-4-methyloxepan-2-one + NADP+ + H2O (R08925)
  (1R,4R)-Dihydrocarvone + NADPH + Oxygen + H+ <=> (4R,7R)-4-Isopropenyl-7-methyl-2-oxo-oxepanone + NADP+ + H2O (R06386)
  (1S,4R)-Iso-dihydrocarvone + NADPH + Oxygen + H+ <=> (3S,6R)-6-Isopropenyl-3-methyl-2-oxo-oxepanone + NADP+ + H2O (R06388)
  (1S,4S)-Dihydrocarvone + NADPH + Oxygen + H+ <=> (3S,6S)-6-Isopropenyl-3-methyl-2-oxo-oxepanone + NADP+ + H2O (R06389)
  (1S,4R)-1-Hydroxy-2-oxolimonene + NADPH + Oxygen + H+ <=> (4R)-7-Hydroxy-4-isopropenyl-7-methyl-2-oxo-oxepanone + NADP+ + H2O (R06400)
  (1R,4S)-1-Hydroxy-2-oxolimonene + NADPH + Oxygen + H+ <=> (4S)-7-Hydroxy-4-isopropenyl-7-methyl-2-oxo-oxepanone + NADP+ + H2O (R09390)
  (4S)-7-Hydroxy-4-isopropenyl-7-methyl-2-oxo-oxepanone <=> (3S)-3-Isopropenyl-6-oxoheptanoate (R09391)
  (4R)-7-Hydroxy-4-isopropenyl-7-methyl-2-oxo-oxepanone <=> (3R)-3-Isopropenyl-6-oxoheptanoate (R09392)

Substrates
  (-)-menthone; NADPH; H+; O2; dihydrocarvone; (iso)-dihydrocarvone; 1-hydroxymenth-8-en-2-one; 7-hydroxy-4-isopropenyl-7-methyloxepan-2-one

Products
  (4R,7S)-7-isopropyl-4-methyloxepan-2-one; NADP+; H2O; 4-isopropenyl-7-methyloxepan-2-one; 6-isopropenyl-3-methyloxepan-2-one; 7-hydroxy-4-isopropenyl-7-methyloxepan-2-one; 3-isopropenyl-6-oxoheptanoate (spontaneous)

Pathways
  Monoterpenoid biosynthesis (map00902)
  Limonene and pinene degradation (map00903)
  Biosynthesis of secondary metabolites (map01110)
  Microbial metabolism in diverse environments (map01120)

Comment
  A flavoprotein (FAD). This Baeyer-Villiger monooxygenase enzyme from the Gram-positive bacterium Rhodococcus erythropolis DCL14 has wide substrate specificity, catalysing the lactonization of a large number of monocyclic monoterpene ketones and substituted cyclohexanones [2]. Both (1R,4S)- and (1S,4R)-1-hydroxymenth-8-en-2-one are metabolized, with the lactone product spontaneously rearranging to form 3-isopropenyl-6-oxoheptanoate [1].

History
  EC 1.14.13.105 created 2008

References
  van der Werf MJ et al. Rhodococcus erythropolis DCL14 contains a novel degradation pathway for limonene. Appl Environ Microbiol 65:2092-102 (1999) PMID:10224006
  Van Der Werf MJ. Purification and characterization of a Baeyer-Villiger mono-oxygenase from Rhodococcus erythropolis DCL14 involved in three different monocyclic monoterpene degradation pathways. Biochem J 347 Pt 3:693-701 (2000) PMID:10769172
  van der Werf MJ and Boot AM. Metabolism of carveol and dihydrocarveol in Rhodococcus erythropolis DCL14. Microbiology 146 ( Pt 5):1129-41 (2000) PMID:10832640
